KRTAP5-1 (Homo sapiens): relations recorded in Comparative Toxicogenomics Database

KRTAP5-1 is affected by Resveratrol [PMID 23557933]; atrazine [PMID 22378314]; cisplatin [PMID 27392435]; sunitinib [PMID 31533062].